# 2,3-dimethylmalate pyruvate-lyase
KEGG reaction R01355

[Equation]
(2R,3S)-2,3-Dimethylmalate <=> Propanoate + Pyruvate

[Compounds]
- Pyruvate (C00022, C3H4O3)
- Propanoate (C00163, C3H6O2)
- (2R,3S)-2,3-Dimethylmalate (C03652, C6H10O5)

[Substrate-product pairs]
- Pyruvate / (2R,3S)-2,3-Dimethylmalate (RC00286)
- Propanoate / (2R,3S)-2,3-Dimethylmalate (RC01810)

[Pathways]
- Nicotinate and nicotinamide metabolism (map00760)
- Microbial metabolism in diverse environments (map01120)

[Enzymes]
- 2,3-dimethylmalate lyase (EC 4.1.3.32)

[Orthologs]
- 2,3-dimethylmalate lyase (dml, K20454)

[Cross-references]
- RHEA: 10475

[References]
- Alhapel A et al. Molecular and functional analysis of nicotinate catabolism in Eubacterium barkeri. Proc Natl Acad Sci U S A 103:12341-6 (2006) PMID:16894175
